A biochemical reaction

## Equation
[Sulfatase]-L-serine + S-Adenosyl-L-methionine <=> [Sulfatase]-3-oxo-L-alanine + 5'-Deoxyadenosine + L-Methionine

## Compounds
S-Adenosyl-L-methionine (C00019, C15H22N6O5S)
L-Methionine (C00073, C5H11NO2S)
5'-Deoxyadenosine (C05198, C10H13N5O3)
[Sulfatase]-3-oxo-L-alanine (C21741, C3H4N2O2R2)
[Sulfatase]-L-serine (C22227, C3H6N2O2R2)

## Substrate-product pairs
[Sulfatase]-3-oxo-L-alanine / [Sulfatase]-L-serine (RC00099)

This reaction is [sulfatase]-L-serine:S-adenosyl-L-methionine oxidoreductase (3-oxo-L-alanine-forming).
KEGG reaction R12569

## Enzymes
serine-type anaerobic sulfatase-maturating enzyme (EC 1.1.98.7)

## Cross-references
RHEA: 17612
